A KEGG ortholog group

## Functional classification
KEGG Orthology (KO) > Brite Hierarchies > Protein families: genetic information processing > Transcription factors
KEGG Orthology (KO) > Brite Hierarchies > Protein families: signaling and cellular processes > Secretion system
Transcription factors > Prokaryotic type > Helix-turn-helix > Other families
Secretion system > Type VI secretion system > Imp/Vas secretion system related proteins

This ortholog is sigma-54 dependent transcriptional regulator.
KEGG ortholog K11917
Symbol: sfa3

## Genes in model organisms
Pseudomonas aeruginosa PAO1: PA2359

## Cross-references
COG: COG1221

## References
Filloux A et al. The bacterial type VI secretion machine: yet another player for protein transport across membranes. Microbiology 154:1570-83 (2008) PMID:18524912
